Pathway figure: Hippo Signaling Pathway: The Trader of Tumor Microenvironment
Paper: The Hippo Signaling Pathway: The Trader of Tumor Microenvironment. Duo Yang, et al. Front Oncol. 2021;11:772134. PMC8632547, F5
Automatic matches of the figure's words to Homo sapiens gene names (unchecked): LATS1, LATS2, ROR2, ROR1, RHO, APC, CTNNB1

Caption: Crosstalk between YAP/TAZ and other pathways. (A) AMPK mediates the inhibitory effect of LKB1 on YAP/TAZ, but whether AMPK can inhibit YAP/TAZ through LATS remains to be studied. (B) YAP/TAZ can promote the expression of Notch receptor and Notch ligand. Once Hippo and Notch signaling are activated at the same time, they not only regulate the expression of common target genes but also facilitate the nuclear translocation of NICD and YAP/TAZ. (C) The target genes regulated by YAP/TAZ have different effects on different Wnt pathways. In Wnt-ROR1/2-FZD pathway, the activity of YAP/TAZ is enhanced by inhibiting LATS. In Wnt-LPR5/6-Frz pathway, by promoting the detachment and nuclear translocation of YAP/TAZ from the destructive complex, YAP/TAZ and accumulated β-catenin regulate the expression of common target genes. YAP/TAZ target genes include Notch receptor/ligand and Wnt5a/b, which regulate Notch pathway and Wnt pathway respectively. The solid arrow represents promotion, the dotted arrow represents the movement of components, and the solid dot represents inhibition.
